Receptor: Cldn2
Organism: Mus musculus
Protein name: Claudin-2

Ligands in cell-cell communication lists:
1. B1AQ85: listed by OmniPath ligrecextra; PMID 16713569, 16189514
2. B1AQ89: listed by OmniPath ligrecextra; PMID 16713569, 16189514
3. B1AQ90: listed by OmniPath ligrecextra; PMID 16713569, 16189514
4. Cldn2 (Claudin-2): listed by CellChatDB v2; CLDN signalling; cell-cell contact; PMID 31942240
5. Krtap4-7: listed by Baccin 2020; other ligand; curators' verdict: not expressed; PMID 16189514
6. Q9D732: listed by OmniPath ligrecextra; PMID 16713569, 16189514